Organism: Clostridium botulinum A str. ATCC 3502
Source: RegPrecise 3
Regulator type: RNA regulatory element
Size: 1 genes in 1 operons
Method: comparative genomics reconstruction; positions are relative to the first gene's start codon

Regulated operons:
- glyS. Element: ATAATATACGATGAT... at -220 (score 92.5). Genes: glyS (CBO3517): Glycyl-tRNA synthetase (EC 6.1.1.14).

Regulon: T-box(Gly) regulon
Biological process: Amino acid metabolism
Effector: Gly-tRNA
Regulator family: RF00230
Regulog: T-box(Gly) - Clostridiaceae
